Summary diagram is shown
Clioquinol improves motor and non-motor deficits in MPTP-induced monkey model of Parkinson’s disease through AKT/mTOR pathway. Liangqin Shi, et al. Aging (Albany NY). 2020 May 31;12(10):9515-9533. PMC7288933, F7

A summary diagram is shown. In the brain both glial and DA neurons are involved with iron dysfunction during the development of PD. Specifically, both increased levels of ROS and lipid peroxidation (main features of ferroptosis) were happened in the MPTP-induced monkey model, while which could be reversed by low dosage of CQ treatment. So ferroptosis dysfunction probably be involved in the pathogenesis of PD. Meanwhile, the protection effect of CQ was depending on the activation of the AKT/mTOR survival pathway and the prevention of p53-medicated cell death.

Possible Mus musculus genes, matched automatically to the figure's text: Mtor, da, ba, Bax, Bc1
